Reaction: octadecanoyl-CoA + diphosphate + AMP = (9Z,12Z)-octadecadienoate + ATP + CoA
Not balanced or not checked.

The same reaction in each source database:
- ModelSEED: ATP + CoA + 3 H+ + Linoleate = PPi + AMP + strcoa

Names: RXN-7904.c.chlamyexp.LINOLEIC_ACID_STEAROYL-COA; RXN-7904.d.chlamyexp.LINOLEIC_ACID_STEAROYL-COA; long-chain-fatty-acid--CoA ligase
EC numbers: 6.2.1.3 (long-chain-fatty-acid--CoA ligase)
Source identifiers: ModelSEED rxn38975, ModelSEED rxn38978
MetaNetX MNXR182661
